Voltage-dependent calcium channel subunit alpha-2/delta-4 (gene CACNA2D4, UniProt Q7Z3S7, HMDBP07487, locus 12p13.33); also called Voltage-dependent calcium channel subunit alpha-2-4, Voltage-dependent calcium channel subunit delta-4, Voltage-gated calcium channel subunit alpha-2/delta-4

Organism: Homo sapiens
Location: Membrane; Single-pass type I membrane protein (Potential)
General function: Involved in calcium channel activity
Specific function: The alpha-2/delta subunit of voltage-dependent calcium channels regulates calcium current density and activation/inactivation kinetics of the calcium channel
Domains: VWA (PF00092), Cache_1 (PF02743), VWA_N (PF08399)

Associated metabolites:
Calcium

Gene Ontology:
Component: cell part; membrane

References:
PMID 15489334, PMID 16541075, PMID 17974005, PMID 12181424, PMID 17033974